KIF2B: pathway-derived functional interactions
Reactome functional interaction network. Organism: Homo sapiens.

- KIF2B is acted on by [catalysis, same complex, shared input] PLK1.
- KIF2B is acted on by [catalysis] CCNB1, CCNB2, CDK1, ESPL1.
- KIF2B is functionally linked, without direction, to [same complex, same reaction, shared input] CDC42, DIAPH2.
- KIF2B is functionally linked, without direction, to [same complex, shared input] ACTR10, ACTR1A, AHCTF1, ARCN1, AURKB, B9D2, BIRC5, BUB1, BUB1B, BUB3, CAPZA1, CAPZA2, CAPZA3, CAPZB, CDC20, CDCA5, CDCA8, CENPA, CENPC, CENPE, CENPF, CENPH, CENPI, CENPK, CENPL, CENPM, CENPN, CENPO, CENPP, CENPQ, CENPS, CENPT, CENPU, CKAP5, CLASP1, CLASP2, CLIP1, COPA, COPB1, COPB2, COPE, COPG1, COPG2, COPZ1, COPZ2, DCTN1, DCTN2, DCTN3, DCTN4, DCTN5, DCTN6, DSN1, DYNC1H1, DYNC1I1, DYNC1I2, DYNC1LI1, DYNC1LI2, DYNLL1, DYNLL2, EML4, ERCC6L, INCENP, ITGB3BP, KDELR1, KDELR2, KDELR3, KIF18A, KIF2A, KIF2C, KNL1, KNTC1, MAD1L1, MAD2L1, MAPRE1, MIS12, NDC80, NDE1, NDEL1, NSL1, NUDC, NUF2, NUP107, NUP133, NUP160, NUP37, NUP43, NUP85, NUP98, PAFAH1B1, PDS5A, PDS5B, PMF1, PPP1CC, RAB1B, RAD21, RANBP2, RANGAP1, RCC2, RPS27, SEC13, SEC22B, SEH1L, SGO1, SGO2, SKA1, SKA2, SMC1A, SMC3, SPC24, SPC25, SPDL1, STAG1, STAG2, SURF4, TAOK1, TMED10, TMED2, TMED3, TMED7, TMED9, WAPL, XPO1, ZW10, ZWILCH, ZWINT.
- KIF2B is functionally linked, without direction, to [shared input] ACTR1B, BNIP1, HLA-DPA1, HLA-DPB1, HLA-DQA1, HLA-DQA2, HLA-DQB1, HLA-DQB2, HLA-DRA, HLA-DRB1, HLA-DRB3, HLA-DRB4, HLA-DRB5, NBAS, OSBPL1A, RAB7A, RILP, RINT1, SPTBN2, STX18, USE1.